Organism: Homo sapiens
Modification: phosphorylation

Substrates and sites (the sources may list a subunit or partner of the modifying enzyme):
- AKT1: Thr450 [HPRD, PhosphoSite, SIGNOR, phosphoELM; PMID 18566586]; Ser473 [REACH, SIGNOR, Sparser; PMID 15718470, 19844585, 21157483, 21592956, 22272775, 31931659, 33633735]; Ser477 [SIGNOR; PMID 24670654]; Thr479 [SIGNOR; PMID 24670654]
- AMOTL2: Ser759 [PhosphoSite, SIGNOR; PMID 25998128]
- EEF2K: Tyr69 [SIGNOR; PMID 35513296]; Ser70 [SIGNOR; PMID 35513296]; Ser72 [HPRD, PhosphoSite, SIGNOR, phosphoELM; PMID 35513296]; Ser74 [HPRD, PhosphoSite, SIGNOR, phosphoELM; PMID 35513296]
- EIF4EBP1: Thr36 [KEA, REACH, RLIMS-P, SIGNOR, Sparser; PMID 11691836, 17386266, 10405182, 10471835, 12370290, 17510057, 20670887, 23077579, 9405468, 9465032]; Thr37 [SIGNOR; PMID 12747827, 23486913]; Thr45 [SIGNOR; PMID 9465032]; Thr46 [REACH, SIGNOR; PMID 26608079, 28374905, 12747827, 23486913]; Ser65 [SIGNOR; PMID 12747827, 23486913]; Thr70 [REACH, SIGNOR; PMID 29611762, 10942774, 12747827, 23486913]
- ELP1: Ser1174 [SIGNOR; PMID 29925953]
- FBXW8: Ser85 [SIGNOR; PMID 23142081]
- ISCU: Ser14 [HPRD, PhosphoSite, SIGNOR; PMID 23508953]
- JMJD1C: Thr505 [REACH, SIGNOR, Sparser; PMID 32034158]
- MAF1: Ser60 [SIGNOR; PMID 20516213]; Ser68 [SIGNOR; PMID 20516213]; Ser75 [SIGNOR; PMID 20516213]
- NRBF2: Ser113 [PhosphoSite, SIGNOR, Sparser; PMID 28059666]; Ser120 [PhosphoSite, SIGNOR, Sparser; PMID 28059666]
- PIP4K2C: Ser324 [PhosphoSite, SIGNOR; PMID 25372051]; Ser328 [PhosphoSite, SIGNOR; PMID 25372051]
- PRKCE: Thr710 [PhosphoSite, SIGNOR; PMID 21806543]
- RPS6KB1: Thr390 [SIGNOR; PMID 11914378]; Thr412 [REACH, SIGNOR; PMID 28249155, 10567431, 10579915, 15809305, 17510057]
- RRM1: Ser631 [PhosphoSite, SIGNOR; PMID 34126361]
- SGK1: Ser422 [SIGNOR; PMID 18925875, 18570873]
- SLC7A11: Ser26 [PhosphoSite, REACH, SIGNOR, Sparser; PMID 33401748, 28648777]
- TFEB: Ser142 [REACH, RLIMS-P, SIGNOR, Sparser; PMID 22343943, 26076903, 26115100, 29457983, 30120233, 30894069, 31987928, 32662822, 33176151, 33252196, 33674554, 33679452, 34336103, 34769510, 35082964]; Ser211 [SIGNOR; PMID 22692423]
- YAP1: Ser436 [PhosphoSite, SIGNOR; PMID 34343821]

Enzyme: DEPTOR
Protein name: DEP domain-containing mTOR-interacting protein